Regulated operon: ytmB
Species: Bacillus subtilis 168
Database: DBTBS 4.1

Genes
Genes Synonyms Direction Genome position Function COG ID
ytmB
- 3131152..3131394

 

Operon evidence: Genome analysis; downstream gene is on the opposite strand
Reference: Lapidus A, et al. (1997), Genbank AF008220

Promoters

No Data

Terminator

Terminator sequence Absolute position Position from stop codon Free energy [kcal/mol] Downstream of
AACAAGCCAAGAGCATAATTGCTCTTGGCTTTTGTTTTTTATAC
     >>>>>>>>>>    <<<<<<<<<<
3131123..3131146
6..29
-19.3
ytmB
